Glucosaminate (cpd02351) in ModelSEED biochemistry

formula C6H13NO6, charge 0, mass 195.0; SMILES [NH3+][C@@H](C(=O)[O-])[C@@H](O)[C@H](O)[C@H](O)CO; InChIKey UFYKDFXCZBTLOO-TXICZTDVSA-N

Synonyms: 2-Amino-2-deoxy-D-gluconate; 2-amino-2-deoxy-D-gluconate; 2-amino-2-deoxy-D-gluconic acid; 2-ammonio-2-deoxy-D-gluconate; 2-azaniumyl-2-deoxy-D-gluconate; D-Glucosaminate; D-Glucosaminic acid; D-glucosaminate

KEGG C03752; MetaCyc GLUCOSAMINATE; ChEBI 58269

Formed in:
- H2O + O2 + GLUM => H2O2 + H+ + Glucosaminate (rxn01440, EC 1.1.3.-)
- H+ [outside] + Glucosaminate [outside] <=> H+ [inside] + Glucosaminate [inside] (rxn05696)
- H2O + O2 + beta-D-Glucosamine => H2O2 + H+ + Glucosaminate (rxn15285, EC 1.1.3.-)
Consumed in:
- Glucosaminate => NH3 + 2-keto-3-deoxygluconate (rxn01126, EC 4.3.1.9)
- Glucosaminate <=> Aminosugars (rxn06642)
- Glucosaminate + Protein N-pros-phosphohistidine <=> Protein histidine + 6-Phospho-D-glucosaminate (rxn40214)
- H+ [inside] + Glucosaminate [outside] + PTSH-PHOSPHORYLATED [inside] <=> Protein-Histidines [inside] + 6-Phospho-D-glucosaminate [inside] (rxn43038, EC 2.7.1.203)
- Glucosaminate <=> H2O + (2Z,4S,5R)-2-amino-4,5,6-trihydroxyhex-2-enoate (rxn47557)
- Glucosaminate [outside] + N(pros)-phospho-L-histidyl-[protein] [inside] <=> 6-Phospho-D-glucosaminate [inside] + L-histidyl-[protein] [inside] (rxn52777)